Putative neuropeptide Y receptor type 6 (gene NPY6R, UniProt Q99463, HMDBP13637); also called NPY6-R, NPY Y1-like receptor, Putative pancreatic polypeptide receptor 2, PP2

Organism: Homo sapiens
Specific function: When expressed, is unable to bind pancreatic polypeptide (PP), neuropeptide Y (NPY), or peptide YY (PYY), suggesting that either it is functionally inactive or that it may have acquired a pancreatic polypeptide-independent function.
Domains: 7tm_1 (PF00001)

Associated metabolites
Neuropeptide Y

Gene Ontology
Cellular component: integral to membrane
Molecular function: pancreatic polypeptide receptor activity

References
PMID 8910373, PMID 8910290, PMID 9013614